CNTFR
Type: protein
Organism: Homo sapiens
Identifier: P26992
Protein name: Ciliary neurotrophic factor receptor subunit alpha

Targets:
CNTFR up-regulates STAT1 (indirect). PMID 10582086
CNTFR up-regulates STAT3 (indirect). PMID 10582086